BioModels BIOMD0000000548: Sneppen2009 - Modeling proteasome dynamics in Parkinson's disease

Organism: Homo sapiens
Publication: PMID 19411740
Annotated as: GO:0043161, GO:0070841

Sneppen2009 - Modeling proteasome dynamics in Parkinson's disease
This model is described in the article:
Modeling proteasome dynamics in Parkinson's disease.
Sneppen K, Lizana L, Jensen MH, Pigolotti S, Otzen D.
Phys Biol 2009; 6(3): 036005
Abstract:
In Parkinson's disease (PD), there is evidence that alpha-synuclein (alphaSN) aggregation is coupled to dysfunctional or overburdened protein quality control systems, in particular the ubiquitin-proteasome system. Here, we develop a simple dynamical model for the on-going conflict between alphaSN aggregation and the maintenance of a functional proteasome in the healthy cell, based on the premise that proteasomal activity can be titrated out by mature alphaSN fibrils and their protofilament precursors. In the presence of excess proteasomes the cell easily maintains homeostasis. However, when the ratio between the available proteasome and the alphaSN protofilaments is reduced below a threshold level, we predict a collapse of homeostasis and onset of oscillations in the proteasome concentration. Depleted proteasome opens for accumulation of oligomers. Our analysis suggests that the onset of PD is associated with a proteasome population that becomes occupied in periodic degradation of aggregates. This behavior is found to be the general state of a proteasome/chaperone system under pressure, and suggests new interpretations of other diseases where protein aggregation could stress elements of the protein quality control system.

Compartments: Brain  (size 1) BTO:0000142

Species
- F: initial 135; fixed; GO:0043205; UniProt P37840 SNCA. Mature α-synuclein fibrils
- P: initial 0; fixed; GO:0000502. Proteasome
- C: initial 18; fixed; UniProt P37840 SNCA; GO:0000502; GO:0043205. Complex mature α-synuclein fibrils - proteasome

Rules and equations
- d(F)/dt = m / (1 + P) - gamma * F * P
- d(P)/dt = sigma - P - gamma * F * P + nu * C
- d(C)/dt = gamma * F * P - nu * C

Parameters
m = 25; gamma = 1; nu = 1; sigma = 1